Ortholog: nucleolar protein 8
KEGG ortholog K14836
Symbol: NOP8, NOL8, NOP132

[Functional classification]
KEGG Orthology (KO) > Brite Hierarchies > Protein families: genetic information processing > Ribosome biogenesis
Ribosome biogenesis > Eukaryotic type > Pre-60S particles > Other pre-60S particles

[Genes in model organisms]
Homo sapiens (human): NOL8
Mus musculus (house mouse): Nol8
Drosophila melanogaster (fruit fly): CG14230
Saccharomyces cerevisiae (budding yeast): NOP8
Rattus norvegicus (rat): Nol8
Danio rerio (zebrafish): nol8
Schizosaccharomyces pombe (fission yeast): nop8

[References]
Zanchin NI and Goldfarb DS. Nip7p interacts with Nop8p, an essential nucleolar protein required for 60S ribosome biogenesis, and the exosome subunit Rrp43p. Mol Cell Biol 19:1518-25 (1999) PMID:9891085
Sekiguchi T et al. A novel human nucleolar protein, Nop132, binds to the G proteins, RRAG A/C/D. J Biol Chem 279:8343-50 (2004) doi:10.1074/jbc.M305935200
